Pathway figure: Possible formation pathway of yellow leaf phenotype of Y mutant
Paper: Candidate Genes for Yellow Leaf Color in Common Wheat (Triticum aestivum L.) and Major Related Metabolic Pathways according to Transcriptome Profiling. Huiyu Wu, et al. Int J Mol Sci. 2018 Jun;19(6):1594. PMC6032196, F13
Automatic matches of the figure's words to Homo sapiens gene names (unchecked): POR, HSP90B1, HSP90AB1, HSPA14, TRAP1

Caption: Possible formation pathway of yellow leaf phenotype of Y mutant. The red arrow indicates upregulated expression and the green arrow indicates downregulated expression. The green ovals indicate chlorophyll biosynthesis and chloroplast development. The yellow ovals indicate carotenoid biosynthesis, photosynthesis and energy metabolism.
